# KRT4
Type: protein
Organism: Homo sapiens
Identifier: P19013
Protein name: Keratin, type II cytoskeletal 4

Curated causal relations that act on it:
1. ELF3 (ETS-related transcription factor Elf-3) represses the expression of KRT4 by transcriptional regulation (indirect).
  Evidence (PMID 10773884; Homo sapiens, HeLa cell): Interestingly, ELF3 suppressed basal keratin 4 promoter activity in both esophageal and cervical epithelial cancer cell lines, a novel result, while simultaneously activating the late-differentiation linked SPRR2A promoter.